7,8-diacetoxy-4-methylcoumarin
Homo sapiens, Comparative Toxicogenomics Database, MeSH C114369

7,8-diacetoxy-4-methylcoumarin results in increased activity of protein:
- CASP3, CASP9 (PMID 19061872)
- CALR (PMID 20188080)
- TXN (PMID 24103856)

7,8-diacetoxy-4-methylcoumarin results in increased expression of mRNA:
- TXN, TXNRD1, VEGFA (PMID 24103856)

7,8-diacetoxy-4-methylcoumarin results in decreased expression of protein:
- BCL2L1, PTGS2 (PMID 19061872)

7,8-diacetoxy-4-methylcoumarin results in increased expression of:
- NOS2, NOS3 (PMID 24103856)

7,8-diacetoxy-4-methylcoumarin results in increased expression of protein:
- TP53 (PMID 19061872)
- VEGFA (PMID 24103856)

7,8-diacetoxy-4-methylcoumarin affects the localization of protein:
- CYCS (PMID 19061872)

7,8-diacetoxy-4-methylcoumarin results in decreased expression of mRNA:
- TXNIP (PMID 24103856)

Interactions in context:
- 7,8-diacetoxy-4-methylcoumarin promotes the reaction [CALR protein results in increased acetylation of NOS1 protein] (PMID 24103856)
- 7,8-diacetoxy-4-methylcoumarin inhibits the reaction [TNF protein affects the localization of RELA protein] (PMID 19061872)

Effects on cell and tissue processes:
- 7,8-diacetoxy-4-methylcoumarin results in decreased reactive oxygen species metabolic process, in Blood, Leukocytes, Mononuclear (PMID 24103856)
